Fatty acid biosynthesis in Spinacia oleracea (Spinach)

Class: Lipid metabolism

Member: Acyl carrier protein 1, chloroplastic, gene ACL1.1, UniProt P07854
  Location: Plastid, chloroplast
  Function: Carrier of the growing fatty acid chain in fatty acid biosynthesis.
Member: Acyl carrier protein 2, chloroplastic, gene ACL1.2, UniProt P23235
  Location: Plastid, chloroplast
  Function: Carrier of the growing fatty acid chain in fatty acid biosynthesis.
Member: Beta-ketoacyl-[acyl-carrier-protein] synthase III, chloroplastic, UniProt Q07510, EC 2.3.1.180
  malonyl-[ACP] + acetyl-CoA + H(+) = 3-oxobutanoyl-[ACP] + CO2 + CoA [RHEA:12080]
  Regulation: No inhibition by the antibiotic cerulenin.
  Location: Plastid, chloroplast
  Function: Catalyzes the condensation reaction of fatty acid synthesis by the addition to an acyl acceptor of two carbons from malonyl-ACP. KAS III catalyzes the first condensation reaction which initiates fatty acid synthesis and may therefore play a role in governing the total rate of fatty acid production. Possesses both acetoacetyl-ACP synthase and acetyl transacylase activities (By similarity).
